Gene list: DELESSERT_C24WP_DN
Species: Arabidopsis thaliana
Database: PlantGSEA
Description: Repressed in C24 WP (TableS5 PubmedID:16115070)
Collection: Literature

Genes (278):
AT4G36850, AT1G75800, AT5G11550, AT3G43110, AT5G18970, TOC159, ROPGEF13, SBE2.1, AT5G20060, FLA2, PSBTN, NIK1, DYL1, VAM3, AT4G35160, AT5G57340, GOX1, UGT89B1, MEE59, 2-Cys Prx B, AT3G58470, SNM1, AT1G25530, ZFP8, PAP85,
AT1G15740, AT4G16830, EXL5, AT3G61260, PORA, AT4G28240, VIIIA, AAE1, LHB1B1, AT2G18890, CP12-2, AT5G51390, XERICO, NCED4, LHCB6, CRD1, PTAC16, AT1G12080, AT2G31810, AT1G72740, LHCA2, AT3G03150, POR, LHCA4, GSTU20,
APO2, GATL7, CSP41A, APG2, AT5G66590, AT2G07000, AT2G41200, AT3G30845, PnsB4, CSD3, GEA6, AT5G03230, CP5, ARF18, OZF2, RPL4, ATAUX2-11, EMB3126, CAF1a, AT5G02160, RTL3, NP3, ROPGAP3, ENODL8, AT2G37480,
GUN5, AT2G30600, GER3, AT3G14100, AT4G15545, LHCA3, PDE334, AT1G63220, PSS1, CH1, PIRL4, ABCG19, AT3G03320, BTS, RS27A, AT2G32870, AT3G07590, AT3G47070, EMB3136, HEME1, AT1G74910, GASA4, NAGS1, RBP45B, SBPASE,
AT5G48470, AT1G22630, NSP1, PAR1, AT5G50450, TRM27, HCEF1, AT3G12710, IREG3, AT2G46220, MLP43, AT4G16980, BT1, APG1, OEP6, P5CS1, AT5G22920, LNG1, AT5G52190, ARFA1D, AT5G44900, ECIP1, AT5G53490, AT3G60810, PKP-ALPHA,
AT4G00780, PSRP3/1, PSAD-2, AT1G50290, AT5G61590, SLD1, AT5G48490, TOM1, AT5G13140, SAMTL, UGT85A4, PSAN, AT2G42040, LHCA1, TADA, AT5G21020, AT5G32450, CYP81D1, CYP96A15, MAM1, SEP1, AT1G17200, MYB3, AT3G15450, PORB,
RGF9, UCP3, AT5G01020, LSH5, SIP2;1, TROL, LHCB4.3, AT3G09860, OXP1, AT1G67590, AT4G27450, AT3G01690, PnsL2, GTG1, MET18, AT4G16410, CRR7, AT3G62840, SPL3, AT3G29330, GLR1.1, AT5G12440, AT5G53500, HB-2, COL4,
SHA1, LSF2, UBC32, ALDH7B4, AT4G19530, ACD32.1, STP1, LHCB4.2, AT5G38520, AT1G48650, LYM2, LHCB3, AT1G04970, AT2G32090, SULTR2;1, SIG4, AT1G60000, CP12-1, NdhO, AUX1, SHY2, WCRKC1, ACYB-2, AT4G26555, AT4G37560,
AT1G51400, AT3G60480, PHOT1, JAZ6, AILP1, RPL15, AT1G11860, AT2G20670, ASPGA1, TCP14, TLP18.3, AT5G02590, ELP, AT1G72790, PSBQA, CBL, AT4G21650, AT2G19310, PnsB5, AT3G51950, CPD, PP2-A8, XTH4, BXL1, AT2G15830,
AT1G25275, AT5G44260, AT4G38690, AT4G23820, CXIP2, AT5G62840, AT3G13690, AT3G13120, AT2G45180, FER1, GRF3, AT1G16170, SMT1, AT5G15780, AT5G22390, AT3G07350, AT5G24490, AT5G62280, LHCB2.3, AT5G25630, GDH1, AT5G55660, CAO, AT1G26270, AT5G14920,
AT2G28060, AT5G16030, PSBX, PRK, MEE14, AT4G32480, PRXR1, AT2G32150, RPS17, AT5G11610, AT3G54980, SVP, LHCB5, MYB47, TRM3, F8H, AT2G34620, AT5G01590, SKIP2, AT4G30020, AT1G74470, J8, NdhU, AT5G22210, AT2G15880,
AT5G64380, CAB3, AT2G33830
